Organism: Homo sapiens

Ligands in cell-cell communication lists:
- STX1A (Syntaxin-1A): listed by NicheNet v2

Receptor: CACNA1D
Protein name: Voltage-dependent L-type calcium channel subunit alpha-1D